Pathway figure: Schematic illustration of selected host factors affecting viral RNA replication in chloroplasts
Paper: The Role of the Chloroplast in the Replication of Positive-Sense Single-Stranded Plant RNA Viruses. Marta Budziszewska, et al. Front Plant Sci. 2018;9:1776. PMC6278097, F1
Automatic matches of the figure's words to Homo sapiens gene names (unchecked): RAB7B, HSP90AA1, HSP90B1, TRAP1, HSP90AB1, EEF1A1, EEF1A2, DNAH8, PSEN2, TFF1, TAS2R64P, SNAR-E, RNPC3

Caption: Schematic illustration of selected host factors affecting viral RNA replication in chloroplasts. Synthesis of viral genomic RNA [(+)ssRNA] requires viral proteins: RdRp (pink circle) and auxiliary factors (green circles) that are translated at the early stage of infection (1). Then, virus recruits host factors (2) such as chaperone (Hsp90), methyltransferase (e.g., PMTS1), chloroplast phosphoglycerate kinase (chlPGK), which participate in viral replication complexes (VRC) targeting (in potexvirus). The 3′UTR of viral RNAs (in potexviruses, e.g., BaMV) interacts with several cellular proteins, including elongation factor 1a (eEF1a), glutathione S-transferase (GSTU4), exonuclease (XRN4). Exonuclease negatively regulates the activity of silencing pathway (miRNA/siRNA). Subsequently, the hijacked host factors, viral genomic RNA and viral proteins are trafficked to chloroplast membranes (3). The ribonucleoprotein complex (RNP) is transported from endoplasmic reticulum (ER) exit sites ERES (in potyvirus) or via targeting proteins, such as Rabs or SNARE (in potexvirus) and actomyosin motility system. Chloroplast membranes are later reorganized to form VRC (4). The panel on the right depicts spherule where the viral RNA is synthesized. The host photosynthetic protein PsbO1 from photosystem II is recruited by potyvirus proteins playing a role in its replication (TVBMV, for details refer to the text). In thylakoid membranes, the β subunit of ATPase has been also involved in VRC assembly (potexvirus and tymovirus). Among viruses, viral RNA of BaMV was observed inside the chloroplast. The presented host factors participate in trafficking to the site of replication or affect (directly or indirectly) the synthesis of viral RNA, that is associated with chloroplast.
